A KEGG ortholog group

## Pathways
Protein digestion and absorption (map04974)

## Diseases
Fuchs corneal dystrophy (H00960)
Posterior polymorphous corneal dystrophy (H00961)

Name of this ortholog: collagen type VIII alpha
KEGG ortholog K23455
Symbol: COL8A

## Genes in model organisms
Homo sapiens (human): COL8A1, COL8A2
Mus musculus (house mouse): Col8a1, Col8a2
Rattus norvegicus (rat): Col8a1, Col8a2
Danio rerio (zebrafish): col8a1a, col8a1b, col8a2

## Cross-references
GO: 0030020

## References
Muragaki Y et al. The complete primary structure of the human alpha 1 (VIII) chain and assignment of its gene (COL8A1) to chromosome 3. Eur J Biochem 197:615-22 (1991) PMID:2029894
Biswas S et al. Missense mutations in COL8A2, the gene encoding the alpha2 chain of type VIII collagen, cause two forms of corneal endothelial dystrophy. Hum Mol Genet 10:2415-23 (2001) doi:10.1093/hmg/10.21.2415
